# cholesta-5,7-dien-3beta-ol
Type: small molecule
Organism: Homo sapiens
Identifier: CHEBI:17759

Curated causal relations that act on it:
- DHCR7 (7-dehydrocholesterol reductase) down-regulates the quantity of cholesta-5,7-dien-3beta-ol (small molecule) by chemical modification.
  Evidence (PMID 9634533; Homo sapiens): In cholesterol biosynthesis, 7-DHC is converted to cholesterol by the enzyme sterol D7 -reductase. This NADPH-dependent enzyme catalyzes the reduction of the D7 -diene bond in 7-DHC, to form cholesterol.
- UVB radiation (stimulus) down-regulates the quantity of cholesta-5,7-dien-3beta-ol (small molecule) by chemical modification.
  Evidence (PMID 30080183; Homo sapiens, skin): Ultraviolet radiation results in the conversion of 7-dehydrocholesterol to pre-vitamin D, which isomerizes to vitamin D in the skin